# Ciprostene calcium (USAN)
KEGG drug D03522

Properties:
* Formula: (C22H35O4)2. Ca
* Exact mass: 766.4697
* Mol weight: 767.10

Efficacy:
* Platelet aggregation inhibitor

Targets:
* PTGIR

Pathways of the targets:
* Neuroactive ligand-receptor interaction (hsa04080)
* Platelet activation (hsa04611)

Class:
* Hormonal agent
* DG01961  Prostaglandin derivative
* DG01810  Prostacycline derivative

Classification:
* Drug groups > Hormonal agent > DG01961  Prostaglandin derivative > DG01810  Prostacycline derivative
* Target-based classification of drugs > G Protein-coupled receptors > Rhodopsin family > Prostacyclin > PTGIR

Comment:
* Prostacycline derivative

Cross-references:
* CAS: 81703-55-1
* PubChem: 47205845
* LigandBox: D03522
